Organism: Homo sapiens
Source: CollecTRI2
Regulator class: candidate transcription cofactor
Content: signed links from curated resources and from text mining of abstracts (ExTRI2); counts in brackets are statements of an increase or a decrease

Activated targets (2):
- CHEK2 (checkpoint kinase 2): ExTRI2; PMID 32192191
- MCM2 (minichromosome maintenance complex component 2): ExTRI2; PMID 32192191

Targets with no sign in the literature, given a positive sign by the database's default rules (1):
- QKI (QKI, KH domain containing RNA binding): ExTRI2; PMID 34082244

Regulator: SHPRH (SNF2 histone linker PHD RING helicase)
